NPL4 (SGD:S000000374)
Organism: Saccharomyces cerevisiae S288C
Type: Gene Ontology causal activity model

Annotated activities:
- NPL4 acts in cytoplasm protein quality control by the ubiquitin-proteasome system [PMID 18812321]
- NPL4 acts in nonfunctional rRNA decay [PMID 22505030]
- NPL4 acts in mitochondria-associated ubiquitin-dependent protein catabolic process [PMID 21070972]
- NPL4 acts in RADAR pathway [PMID 41076631]
- NPL4 acts in mitotic spindle disassembly [PMID 14636562]
- NPL4 acts in ERAD pathway [PMID 11740563]
- NPL4 acts in ribosome-associated ubiquitin-dependent protein catabolic process [PMID 23358411]
- NPL4 acts in protein localization to vacuole (input CPS1) [PMID 29444958]
- NPL4 acts in proteasome-mediated ubiquitin-dependent protein catabolic process [PMID 20206597]
- NPL4 acts in retrograde protein transport, ER to cytosol [PMID 11740563]
- NPL4 acts in positive regulation of protein localization to nucleus [PMID 11733065]
- NPL4 acts in DNA replication termination [PMID 31509741]
- NPL4 has zinc ion binding [PMID 30358795]
Other statements:
- NPL4 (located in cytoplasm) [PMID 22842922]
- NPL4 (located in nuclear outer membrane-endoplasmic reticulum membrane network) [PMID 11598205]
- NPL4 (located in nucleus) [PMID 26928762]
- NPL4 (part of Cdc48p-Npl4p-Vms1p AAA ATPase complex) [PMID 21070972]
- NPL4 (part of Doa10p ubiquitin ligase complex) [PMID 16873066]
- NPL4 (part of Hrd1p ubiquitin ligase ERAD-L complex) [PMID 16873066]
- NPL4 (part of RQC complex) [PMID 23178123]
- NPL4 (part of VCP-NPL4-UFD1 AAA ATPase complex) [PMID 11733065]
- NPL4 (part of replisome) [PMID 31509741]